Organism: Caldivirga maquilingensis (strain ATCC 700844 / DSM 13496 / JCM 10307 / IC-167)

Sub-pathway: glycine from L-serine
Step 1 of 1: Serine hydroxymethyltransferase, gene glyA (Cmaq_0346), UniProt A8MBA2, EC 2.1.2.-
  Cofactors: pyridoxal 5'-phosphate
  Location: Cytoplasm
  Function: Catalyzes the reversible interconversion of serine and glycine with a modified folate serving as the one-carbon carrier. Also exhibits a pteridine-independent aldolase activity toward beta-hydroxyamino acids, producing glycine and aldehydes, via a retro-aldol mechanism.
  Evidence for the pathway: by sequence model

Pathway: glycine biosynthesis (amino-acid biosynthesis) in Caldivirga maquilingensis (strain ATCC 700844 / DSM 13496 / JCM 10307 / IC-167).
